Co-Methyl-Co-5-hydroxybenzimidazolylcob(I)amide (cpd02842) in ModelSEED biochemistry

formula C61H87CoN13O15P-2, charge -2, mass 1321.0; SMILES CC1=C2[N]3[C@@H]4[C@H](CC(N)=O)[C@@]2(C)CCC(=O)NC[C@@H](C)OP(=O)([O-])O[C@H]2[C@@H](O)[C@H](O[C@@H]2CO)n2c[n+](c5cc(O)ccc52)[Co-3]325([CH3])<-[N]3=C1[C@@H](CCC(N)=O)C(C)(C)C3=CC1=[N]->2C(=C(C)C2=[N+]5[C@]4(C)[C@@](C)(CC(N)=O)[C@@H]2CCC(N)=O)[C@@](C)(CC(N)=O)[C@@H]1CCC(N)=O; InChIKey VPKSATWUTVJDMY-CXCINMATSA-L

Synonyms: Co-methyl-Co-5-hydroxybenzimidazolylcob(III)amide; Coalpha-[alpha-(5-hydroxybenzimidazolyl)]-Cobeta-methylcob(III)amide; Coalpha-[alpha-(5-hydroxybenzimidazolyl)]-Cobeta-methylcob(III)amide-[MtrA protein]; Coalpha-[alpha-(5-hydroxybenzimidazolyl)]-Cobeta-methylcobamide

MetaCyc 5OH-benzimidazolyl-Me-cob-MtrA, CPD-7163; ChEBI 16379

Formed in:
- H+ + Methanol + 5-Hydroxybenzimidazolylcobamide => H2O + Co-Methyl-Co-5-hydroxybenzimidazolylcob(I)amide (rxn03044, EC 2.1.1.90)
Consumed in:
- Homocysteine + Co-Methyl-Co-5-hydroxybenzimidazolylcob(I)amide <=> L-Methionine + H+ + 5-Hydroxybenzimidazolylcobamide (rxn58598)